SLC19A3 (Homo sapiens): relations recorded in Recon X
Pathway Commons derived these pairs by rule from the database's reactions. Any PMIDs belong to those reactions, and may not test the pair.

SLC19A3 catalyses a step that follows the step catalysed by BTD [PMID 7509806, 8001986, 12459313, 14770311, 15623830].
SLC19A3 catalyses a step that precedes the step catalysed by HLCS [PMID 7842009, 12459313, 14770311, 15623830].
SLC19A3 controls transport of the chemical biotin [PMID 14770311, 15623830]; thiamine(1+) [PMID 10391221, 10391222, 10391223, 14615284, 16371350, 16705148 and 1 more].